MNXR118779: ginsenosidase type IV

Reaction: (20S)-ginsenoside Rg1 (MNXM105363) + L-rhamnopyranose (MNXM1364300) = (20S)-ginsenoside Re (MNXM54984) + H2O (WATER)
Mass and charge balanced.
Compounds:
- (20S)-ginsenoside Rg1 (MNXM105363; chebi:67987), C42H72O14, charge 0, SMILES CC(C)=CCC[C@](C)(O[C@@H]1O[C@H](CO)[C@@H](O)[C@H](O)[C@H]1O)[C@H]1CC[C@]2(C)[C@@H]1[C@H](O)C[C@@H]1[C@@]3(C)CC[C@H](O)C(C)(C)[C@@H]3[C@@H](O[C@@H]3O[C@H](CO)[C@@H](O)[C@H](O)[C@H]3O)C[C@]12C
- L-rhamnopyranose (MNXM1364300; chebi:62346), C6H12O5, charge 0, SMILES C[C@@H]1OC(O)[C@H](O)[C@H](O)[C@H]1O
- (20S)-ginsenoside Re (MNXM54984; chebi:77148), C48H82O18, charge 0, SMILES CC(C)=CCC[C@](C)(O[C@@H]1O[C@H](CO)[C@@H](O)[C@H](O)[C@H]1O)[C@H]1CC[C@]2(C)[C@@H]1[C@H](O)C[C@@H]1[C@@]3(C)CC[C@H](O)C(C)(C)[C@@H]3[C@@H](O[C@@H]3O[C@H](CO)[C@@H](O)[C@H](O)[C@H]3O[C@@H]3O[C@@H](C)[C@H](O)[C@@H](O)[C@H]3O)C[C@]12C
- H2O (WATER; mnx:WATER), H2O, charge 0, SMILES [H]O[H]
EC numbers: 3.2.1.194 (ginsenosidase type IV)

The same reaction in each source database:
- MetaCyc RXN-14583: ginsenoside Re + H2O = ginsenoside Rg1 + L-rhamnopyranose
- Rhea 40763: (20S)-ginsenoside Re + H2O = (20S)-ginsenoside Rg1 + L-rhamnopyranose
- ModelSEED rxn47888: H2O + Ginsenoside Re = L-Rhamnose + Sanchinoside C1
